cumene hydroperoxide (cpd26161) in ModelSEED biochemistry

formula C9H12O2, charge 0, mass 152.0; SMILES CC(C)(OO)c1ccccc1; InChIKey YQHLDYVWEZKEOX-UHFFFAOYSA-N

Synonyms: 1-Methyl-1-phenylethyl hydroperoxide; 7-Cumyl hydroperoxide; CHP; Cumenyl hydroperoxide; Cumolhydroperoxid; Cumyl hydroperoxide; Hydroperoxyde de cumene; Hydroperoxyde de cumyle

MetaCyc CPD0-1449; ChEBI 78673

Consumed in:
- Linoleate + cumene hydroperoxide => Vernolic acid + 1-hydroxycumene (rxn22040, EC 1.11.-.-)
- thioredoxin-dithiol + cumene hydroperoxide <=> H2O + trdox + 1-hydroxycumene (rxn55544)
- 2 GSH + cumene hydroperoxide => H2O + Oxidized glutathione + 1-hydroxycumene (rxn56757)